Nrm (MGI:MGI:2146855)
GO-CAM causal activity model. Organism: Mus musculus.

Annotated activities:
- Nrm has no recorded molecular function [no data found: GO_REF:0000015]
- Nrm has no recorded biological process [no data found: GO_REF:0000015]
Other statements:
- Nrm (located in nuclear inner membrane) [author statement supported by traceable reference: PMID 11591818]
- Nrm (located in nuclear lamina) [author statement supported by traceable reference: PMID 11591818]